Phenylalanyl-tRNA synthetase beta chain (pheT, PA2739); also called Phenylalanine--tRNA ligase beta chain, PheRS

Organism: Pseudomonas aeruginosa PAO1
Location: Cytoplasm
General function: Involved in RNA binding
Specific function: ATP + L-phenylalanine + tRNA(Phe) = AMP + diphosphate + L-phenylalanyl-tRNA(Phe)

Reactions:
Adenosine triphosphate + L-Phenylalanine + tRNA(Phe) <=> Adenosine monophosphate + L-Phenylalanyl-tRNA(Phe) + Pyrophosphate

Metabolites:
Adenosine monophosphate; Adenosine triphosphate; Hydrogen ion; L-Phenylalanine; Pyrophosphate

Gene Ontology:
Component: cell part; cytoplasm; intracellular part
Function: adenyl nucleotide binding; adenyl ribonucleotide binding; aminoacyl-tRNA ligase activity; ATP binding; binding; catalytic activity; cation binding; ion binding; ligase activity; ligase activity, forming aminoacyl-tRNA and related compounds; ligase activity, forming carbon-oxygen bonds; magnesium ion binding; metal ion binding; nucleic acid binding; nucleoside binding; nucleotide binding; phenylalanine-tRNA ligase activity; purine nucleoside binding; RNA binding; tRNA binding
Process: biosynthetic process; cellular macromolecule biosynthetic process; cellular macromolecule metabolic process; macromolecule biosynthetic process; macromolecule metabolic process; metabolic process; ncRNA metabolic process; phenylalanyl-tRNA aminoacylation; RNA metabolic process; translation; tRNA aminoacylation; tRNA aminoacylation for protein translation; tRNA metabolic process; tRNA processing